(2E)-dodecenoyl-CoA + H2O = (2E)-dodecenoate + CoA + H(+)
Rhea reaction RHEA:65212

Left side:
- (2E)-dodecenoyl-CoA [trans-dodec-2-enoyl-CoA(4−)]: CHEBI:57330; formula C33H52N7O17P3S, charge -4; SMILES CCCCCCCCC/C=C/C(=O)SCCNC(=O)CCNC(=O)[C@H](O)C(C)(C)COP(=O)([O-])OP(=O)([O-])OC[C@H]1O[C@@H](n2cnc3c(N)ncnc32)[C@H](O)[C@@H]1OP(=O)([O-])[O-]
- H2O [water]: CHEBI:15377; formula H2O, charge 0; SMILES O
Right side:
- (2E)-dodecenoate [(E)-dodec-2-enoate]: CHEBI:84274; formula C12H21O2, charge -1; SMILES CCCCCCCCC/C=C/C(=O)[O-]
- CoA [coenzyme A(4−)]: CHEBI:57287; formula C21H32N7O16P3S, charge -4; SMILES CC(C)(COP(=O)([O-])OP(=O)([O-])OC[C@H]1O[C@@H](n2cnc3c(N)ncnc32)[C@H](O)[C@@H]1OP(=O)([O-])[O-])[C@@H](O)C(=O)NCCC(=O)NCCS
- H(+) [hydron]: CHEBI:15378; formula H, charge 1; SMILES [H+]
Reaction SMILES (left to right): CCCCCCCCC/C=C/C(=O)SCCNC(=O)CCNC(=O)[C@H](O)C(C)(C)COP(=O)([O-])OP(=O)([O-])OC[C@H]1O[C@@H](N2C=NC3=C2N=CN=C3N)[C@H](O)[C@@H]1OP(=O)([O-])[O-].[H]O[H]>>CCCCCCCCC/C=C/C(=O)[O-].CC(C)(COP(=O)([O-])OP(=O)([O-])OC[C@H]1O[C@@H](N2C=NC3=C2N=CN=C3N)[C@H](O)[C@@H]1OP(=O)([O-])[O-])[C@@H](O)C(=O)NCCC(=O)NCCS.[H+]
Status: approved, chemically balanced.
Gene Ontology function: GO:0052815 medium-chain fatty acyl-CoA hydrolase activity
Specific form of: a medium-chain fatty acyl-CoA + H2O = a medium-chain fatty acid + CoA + H(+) (RHEA:68184)

Enzymes curated in Swiss-Prot (2 proteins, 2 organisms):
- Escherichia coli (strain K12): tesB, Acyl-CoA thioesterase 2 (P0AGG2; physiological direction left-to-right; experimental; PMID:20547355)
- Escherichia coli O157:H7: tesB, Acyl-CoA thioesterase 2 (P0AGG3; physiological direction left-to-right; by similarity)

Literature: PMID:20547355
